Disease: Unilateral or bilateral isolated cryptophthalmos
KEGG disease H02852
Category: Congenital malformation

Unilateral or bilateral isolated cryptophthalmos (CRYPTOP) is a rare congenital disorder characterized by ocular dysplasia with eyelid malformation. It has been reported that mutations in FREM2 cause isolated cryptophthalmos. FREM2 is a member of the Fras1/Frem protein family that directly interacts with constituents of connective tissue through their chondroitin sulfate proteoglycan motifs, contributing to epithelial-mesenchymal coupling.

[Genes]
  FREM2 (FRAS1 related extracellular matrix 2)

[Pathways]
  Integrin signaling (hsa04518)

[Networks]
  Integrin signaling (nt06548)

[Classification]
  Human diseases in ICD-11 classification > 20 Developmental anomalies > Structural developmental anomalies primarily affecting one body system > Structural developmental anomalies of the eye, eyelid or lacrimal apparatus > LA14  Structural developmental anomalies of eyelid, lacrimal apparatus or orbit
  Pathway-based classification of diseases > Cellular processes > nt06548  Integrin signaling

[Cross-references]
  ICD-11: LA14.01
  MeSH: C565138
  OMIM: 123570

[References]
  Zhang X et al. Loss-of-function mutations in FREM2 disrupt eye morphogenesis. Exp Eye Res 181:302-312 (2019) doi:10.1016/j.exer.2019.02.013
  Yu Q et al. A homozygous mutation p.Arg2167Trp in FREM2 causes isolated cryptophthalmos. Hum Mol Genet 27:2357-2366 (2018) doi:10.1093/hmg/ddy144
